E3 ubiquitin ligase: neur (neuralized)
Species: Drosophila melanogaster
Database: UbiBrowser, known E3 ligase substrates
Description: E3 family: RING

Substrates (2):
- Delta (delta): PMID 22199232
- Ser (Serrate): PMID 22199232
